Organism: Bacillus subtilis 168
Source: SubtiWiki functional category

Genes and their functions:
- bcaP (BSU_09460): uptake of branched-chain amino acids, threonine, serine, and asparagine
   product: amino acid transporter
   reaction: high affinity uptake of isoleucine and valine [PMID 25645558], (symport with H+); uptake of threonine [PMID 32743959], (symport with H+); uptake of serine [PMID 32743959], (symport with H+); uptake of asparagine [PMID 38193659], (symport with H+); uptake of diaminopropionic acid [PMID 38470260], (symport with H+)
   localization: cell membrane [PMID 18763711]
- braB (BSU_29600): uptake of branched-chain amino acids
   product: branched-chain amino acid transporter
   reaction: high affinity uptake of isoleucine and valine [PMID 25645558]
   localization: cell membrane [PMID 39869651]
- brnQ (BSU_26690): uptake of valine and isoleucine
   product: branched-chain amino acid transporter
   reaction: high affinity uptake of isoleucine and valine [PMID 25645558]
- ilvA (BSU_21770): biosynthesis of branched-chain amino acids
   product: threonine dehydratase
   EC: 4.3.1.19
   reaction: L-threonine => 2-oxobutanoate + NH4+ (according to UniProt)
   cofactors: PLP (according to UniProt)
- ilvB (BSU_28310): biosynthesis of branched-chain amino acids
   product: acetolactate synthase (large subunit)
   EC: 2.2.1.6
   reaction: H+ + 2 pyruvate => (2S)-2-acetolactate + CO2 (according to UniProt)
   cofactors: FAD (according to UniProt); TPP (according to UniProt)
   modification: phosphorylated on Arg-297 [PMID 22517742]
- ilvC (BSU_28290): biosynthesis of branched-chain amino acids and coenzyme A
   product: ketol-acid reductoisomerase (2-acetolactate, ketopantoate)
   EC: 1.1.1.86
   reaction: (2R)-2,3-dihydroxy-3-methylbutanoate + NADP+ => (2S)-2-acetolactate + H+ + NADPH (according to UniProt); (2R,3R)-2,3-dihydroxy-3-methylpentanoate + NADP+ => (S)-2-ethyl-2-hydroxy-3-oxobutanoate + H+ + NADPH (according to UniProt); ketopantoate + H+ + NADPH => (R)-pantoate + NADP+ [PMID 39194188]
   modification: phosphorylated on Arg-298 [PMID 22517742]; phosphorylated on Ser-338 [PMID 20509597]
- ilvD (BSU_21870): biosynthesis of branched-chain amino acids
   product: dihydroxy-acid dehydratase (2,3-dihydroxy-3-methylbutyrate, 2,3-dihydroxy-3-methylpentanoate)
   EC: 4.2.1.9
   reaction: 2,3-dihydroxy-3-methylbutyrate => 3-methyl-2-oxobutyrate + H2O(according to UniProt)
   cofactors: Fe-S cluster [PMID 29292548]
- ilvE (BSU_02390): biosynthesis of branched-chain amino acids
   product: branched-chain amino acid aminotransferase
   EC: 2.6.1.42
   reaction: 2-oxoglutarate + L-leucine => 4-methyl-2-oxopentanoate + L-glutamate (according to UniProt); 2-oxoglutarate + L-isoleucine => (S)-3-methyl-2-oxopentanoate + L-glutamate (according to UniProt); 2-oxoglutarate + L-valine => 3-methyl-2-oxobutanoate + L-glutamate (according to UniProt)
   cofactors: PLP
- ilvH (BSU_28300): biosynthesis of branched-chain amino acids
   product: acetolactate synthase (small subunit)
   EC: 2.2.1.6
   reaction: H+ + 2 pyruvate => (2S)-2-acetolactate + CO2 (according to UniProt)
   effectors: subject to feedback inhibition by valine [PMID 29981237]
- ilvK (BSU_38550): biosynthesis of branched-chain amino acids
   product: branched-chain amino acid aminotransferase
   EC: 2.6.1.42
   reaction: 2-oxoglutarate + L-leucine => 4-methyl-2-oxopentanoate + L-glutamate (according to UniProt); 2-oxoglutarate + L-isoleucine => (S)-3-methyl-2-oxopentanoate + L-glutamate (according to UniProt); 2-oxoglutarate + L-valine => 3-methyl-2-oxobutanoate + L-glutamate (according to UniProt)
   cofactors: PLP
   modification: S-cysteinylation after diamide stress (C104) [PMID 17611193]
- leuA (BSU_28280): biosynthesis of leucine
   product: 2-isopropylmalate synthase
   EC: 2.3.3.13
   reaction: 3-methyl-2-oxobutanoate + acetyl-CoA + H2O => (2S)-2-isopropylmalate + CoA + H+ (according to UniProt)
   localization: cytoplasm (according to UniProt); membrane [PMID 18763711]
- leuB (BSU_28270): biosynthesis of leucine
   product: 3-isopropylmalate dehydrogenase
   EC: 1.1.1.85
   reaction: (2R,3S)-3-isopropylmalate + NAD+ => 4-methyl-2-oxopentanoate + CO2 + NADH (according to UniProt)
   modification: phosphorylated on Arg-4 [PMID 22517742]
- leuC (BSU_28260): biosynthesis of leucine
   product: 3-isopropylmalate dehydratase (large subunit)
   EC: 4.2.1.33
   reaction: (2R,3S)-3-isopropylmalate => (2S)-2-isopropylmalate (according to UniProt)
   cofactors: Fe-S cluster [PMID 29292548]
   modification: phosphorylated on Arg-81 [PMID 22517742]
- leuD (BSU_28250): biosynthesis of leucine
   product: 3-isopropylmalate dehydratase (small subunit)
   EC: 4.2.1.33
   reaction: (2R,3S)-3-isopropylmalate => (2S)-2-isopropylmalate (according to UniProt)
- yabJ (BSU_00480): deamination of reactive intermediates generated in isoleucine biosynthesis
   product: 2-iminobutanoate/2-iminopropanoate deaminase
   reaction: release of ammonia from reactive enamine/imine intermediates of the pyridoxal 5'-phosphate-dependent threonine dehydratase (ilvA) [PMID 22094463]; 2-iminobutanoate + H2O = 2-oxobutanoate + NH3 [PMID 22094463]; 2-iminopropanoate + H2O = pyruvate + NH3 [PMID 22094463]
   localization: cytoplasm (according to UniProt)

Category: Biosynthesis/ acquisition of branched-chain amino acids

Parent categories: Metabolism > Amino acid/ nitrogen metabolism > Biosynthesis/ acquisition of amino acids
